Ortholog: alkene monooxygenase ferredoxin subunit
KEGG ortholog K22360
Symbol: amoC

[Reactions catalysed]
  Ethylene + Oxygen + NADH + H+ <=> Ethylene oxide + NAD+ + H2O (R05444)
  Vinyl chloride + NADH + H+ + Oxygen <=> Chloroethylene oxide + NAD+ + H2O (R11901)

[Pathways]
  Chloroalkane and chloroalkene degradation (map00625)
  Metabolic pathways (map01100)
  Microbial metabolism in diverse environments (map01120)

[Cross-references]
  COG: COG2146

[References]
  Zhou NY et al. The alkene monooxygenase from Xanthobacter strain Py2 is closely related to aromatic monooxygenases and catalyzes aromatic monohydroxylation of benzene, toluene, and phenol. Appl Environ Microbiol 65:1589-95 (1999) doi:10.1128/AEM.65.4.1589-1595.1999
